Organism: Bos taurus
Type: enzyme
EC: 3.4.11.21
General function: Amino acid transport and metabolism
Specific function: Aminopeptidase with specificity towards an acidic amino acid at the N-terminus. Likely to play an important role in intracellular protein and peptide metabolism (By similarity).

## Associated metabolites
L-Glutamic acid; L-Aspartic acid; D-Glutamic acid

Protein: Aspartyl aminopeptidase (gene DNPEP, UniProt Q2HJH1, BMDBP00566)